Pathway figure: Molecular regulatory mechanisms of HACE1 in degenerative diseases
Paper: HACE1 as a bridge between oxidative stress and autophagy. Jiyue Xia, et al. Front Immunol. 2025;16(NA). PMC12426289, F4
Automatic matches of the figure's words to Homo sapiens gene names (unchecked): RAC1, HACE1, OPTN

Caption: Molecular regulatory mechanisms of HACE1 in degenerative diseases. Left panel: HACE1 prevents the formation of oxidative substances. HACE1 inhibits NADPH oxidase 1-dependent ROS generation by ubiquitinating and degrading Rac1. HACE1 activates the Nrf2/ARE signaling pathway by competitively binding to Nrf2 with Keap1, enhancing the stability of the Nrf2 protein, and promoting the de novo synthesis of Nrf2. Right panel: HACE1 activates autophagy to remove oxidative substances. HACE1 activates autophagy by promoting the expression of autophagy-related genes and interacting with the autophagy receptors OPTN and p62
